Prostaglandin E2 (PGE2) signaling through EPRs 1–4
The Consequences of Preterm Birth and Chorioamnionitis on Brainstem Respiratory Centers: Implications for Neurochemical Development and Altered Functions by Inflammation and Prostaglandins. Vanesa Stojanovska, et al. Front Cell Neurosci. 2018;12:26. PMC5799271, F4

Prostaglandin E2 (PGE2) signaling through EPRs 1–4. COX-2 conversion of arachidonic acid to PGH2, is utilized by mPEGS-1 to synthesize PGE2(A). PGE2 binding to EPRs initiates distinct signaling pathways that may lead to alterations in neuronal function, or result in neuroprotection or death. PGE2 ligation to EP1R leads to PLC-β activation, which hydrolyzes PIP2, DAG and PIP3. PIP3 binds to respective receptors on the endoplasmic reticulum leading to further increases in intracellular calcium. Alterations in calcium homeostasis as a result of EP1R signaling can lead to excitotoxicity and neuronal death (B). PGE2 binding to the EP2R initiates adenylyl cyclase activation of cAMP and PKA. PKA activates CREB which is a major transcription factor that can lead to synaptic plasticity, and neuroprotection (C). PGE2 binding to EP3R inhibits ATP catalyzation by adenylyl cyclase, causing a reduction in cAMP, as well as an increase in intracellular calcium. This can modulate neuronal excitability and firing rate, and lead to cell death. PGE2signaling through the EP4R is similar to the EP2R pathway (D). PGE2 binding to EP4R results in similar signaling cascades observed following EP2R stimulation (E). Abbreviations: EP1–4, eicosanoid prostanoid receptors 1–4; PLC-β, phospholipase C-β; PIP2, phosphatidylinositol-4,5-biphosphate; DAG, Diacylglycerol; PIP3, inositol-1,4,5-triphosphate; ATP, adenosine triphosphate; cAMP, cyclic adenosine monophosphate; PKA, protein kinase A; CREB, cAMP-response element binding; mPEGS-1, microsomal prostaglandin E2 synthase-1.
